secreted effector protein SopD
KEGG ortholog K13739
Symbol: sopD

Pathways
Bacterial invasion of epithelial cells (map05100)
